Pathway figure: Hepatic metabolic pathways of Met
Paper: Glutathione Deficiency and Alterations in the Sulfur Amino Acid Homeostasis during Early Postnatal Development as Potential Triggering Factors for Schizophrenia-Like Behavior in Adult Rats. Magdalena Górny, et al. Molecules. 2019 Dec;24(23):4253. PMC6930621, F10
Text mining of the figure suggests these Homo sapiens genes: HLA-DRB1, VIT, MTHFR, CBS

Caption: Hepatic metabolic pathways of Met. In the liver, dietary Met is activated by conversion to SAM in an ATP-dependent reaction catalyzed by methionine adenosyltransferase (MAT) SAM (approximately 98%) is preferentially used as a donor of methyl groups for different methyltransferases that transfer them to a variety of acceptor substrates (nucleic acids, proteins, phospholipids, and neurotransmitters) with the simultaneous formation of S-adenosylhomocysteine (SAH) that is further hydrolyzed, by S-adenosylhomocysteine hydrolase (SAHH) to yield Hcy and adenosine. The latter reaction is readily reversible and may cause a chronic elevation of Hcy level. Under normal conditions, Hcy can be either converted into cystathionine by the transsulfuration pathway or used again for the synthesis of Met. Cystathionine is converted to Cys via metabolic reactions mediated by cystathionine β-synthase (CBS) and cystathionine γ-lyase (CSE), consecutively. In the liver, there are two separate remethylation reactions catalyzed by betaine homocysteine methyltransferase (BHMT) and methionine synthase (MS). In the liver, methyl groups used for Hcy re-methylation are provided by both methyl tetrahydrofolate (MTHF) and by the oxidative metabolite of choline, betaine, whereas in other tissues only MTHF is used as a donor of methyl group for MS. The dashed line indicates the lack or weak expression of a given enzyme in the brain. Abbreviations: DNMT–DNA methyltransferase; GCL–γ-glutamate-cysteine ligase; GS—glutathione synthetase; THF—tetrahydrofolate, Ser—serine; Vit. B6—vitamin B6; and Vit. B12—vitamin B12.
